2-amino-3-hydroxycyclopent-2-enone biosynthesis (MetaCyc pathway; reactions matched in BKMS-react)

1. succinyl-CoA + glycine = 5-aminolevulinate + CoA + CO2
   enzyme: 5-aminolevulinate synthase (EC 2.3.1.37) [Homo sapiens ALAS2, ALAS1; Mus musculus Alas2, Alas1; Saccharomyces cerevisiae S288C HEM1]
   note: natural substrates
   ids: KEGG R00830; MetaCyc 5-AMINOLEVULINIC-ACID-SYNTHASE-RXN; BRENDA BR44037
2. 5-aminolevulinate-CoA = 2-amino-3-hydroxycyclopent-2-en-1-one + CoASH
   enzyme: 5-aminolevulinate synthase (EC 2.3.1.37) [Homo sapiens ALAS2, ALAS1; Mus musculus Alas2, Alas1; Saccharomyces cerevisiae S288C HEM1]; no enzyme assigned
   note: natural substrates
   ids: MetaCyc RXN-15716; BRENDA BS455103
3. 5-aminolevulinate + coenzyme A + ATP = 5-aminolevulinyl-CoA + AMP + diphosphate
   enzyme:  (EC 6.2.1)
   note: natural substrates
   ids: MetaCyc RXN-15714
4. 5-aminolevulinyl-CoA = 2,5-piperidinedione + coenzyme A + H+
   enzyme: no enzyme assigned
   note: natural substrates
   ids: MetaCyc RXN-15715
Gene names in square brackets are Swiss-Prot proteins with that EC number.